Manganese
Rattus, Comparative Toxicogenomics Database, MeSH D008345

Interactions in context:
- [Lead co-treated with Aluminum co-treated with Mercury co-treated with Manganese] results in increased expression of HMOX1 protein (PMID 36220500)
- Selenium inhibits the reaction [[Lead co-treated with Aluminum co-treated with Mercury co-treated with Manganese] results in increased expression of HMOX1 protein] (PMID 36220500)
- [Zinc co-treated with Selenium] inhibits the reaction [[Lead co-treated with Aluminum co-treated with Mercury co-treated with Manganese] results in increased expression of HMOX1 protein] (PMID 36220500)
- Zinc inhibits the reaction [[Lead co-treated with Aluminum co-treated with Mercury co-treated with Manganese] results in increased expression of HMOX1 protein] (PMID 36220500)
- [Lead co-treated with Aluminum co-treated with Mercury co-treated with Manganese] results in increased expression of IL6 protein (PMID 36220500)
- Selenium inhibits the reaction [[Lead co-treated with Aluminum co-treated with Mercury co-treated with Manganese] results in increased expression of IL6 protein] (PMID 36220500)
- [Zinc co-treated with Selenium] inhibits the reaction [[Lead co-treated with Aluminum co-treated with Mercury co-treated with Manganese] results in increased expression of IL6 protein] (PMID 36220500)
- Zinc inhibits the reaction [[Lead co-treated with Aluminum co-treated with Mercury co-treated with Manganese] results in increased expression of IL6 protein] (PMID 36220500)
- [Lead co-treated with Aluminum co-treated with Mercury co-treated with Manganese] results in increased expression of NFE2L2 protein (PMID 36220500)
- Selenium inhibits the reaction [[Lead co-treated with Aluminum co-treated with Mercury co-treated with Manganese] results in increased expression of NFE2L2 protein] (PMID 36220500)
- [Zinc co-treated with Selenium] inhibits the reaction [[Lead co-treated with Aluminum co-treated with Mercury co-treated with Manganese] results in increased expression of NFE2L2 protein] (PMID 36220500)
- Zinc inhibits the reaction [[Lead co-treated with Aluminum co-treated with Mercury co-treated with Manganese] results in increased expression of NFE2L2 protein] (PMID 36220500)
- [Lead co-treated with Aluminum co-treated with Mercury co-treated with Manganese] results in increased expression of RELA protein (PMID 36220500)
- Selenium inhibits the reaction [[Lead co-treated with Aluminum co-treated with Mercury co-treated with Manganese] results in increased expression of RELA protein] (PMID 36220500)
- [Zinc co-treated with Selenium] inhibits the reaction [[Lead co-treated with Aluminum co-treated with Mercury co-treated with Manganese] results in increased expression of RELA protein] (PMID 36220500)
- Zinc inhibits the reaction [[Lead co-treated with Aluminum co-treated with Mercury co-treated with Manganese] results in increased expression of RELA protein] (PMID 36220500)
- [Lead co-treated with Aluminum co-treated with Mercury co-treated with Manganese] results in decreased expression of and results in decreased activity of SOD1 protein (PMID 36220500)
- [Selenium co-treated with Zinc] inhibits the reaction [[Lead co-treated with Aluminum co-treated with Mercury co-treated with Manganese] results in decreased expression of and results in decreased activity of SOD1 protein] (PMID 36220500)
- Selenium inhibits the reaction [[Lead co-treated with Aluminum co-treated with Mercury co-treated with Manganese] results in decreased expression of and results in decreased activity of SOD1 protein] (PMID 36220500)
- Zinc inhibits the reaction [[Lead co-treated with Aluminum co-treated with Mercury co-treated with Manganese] results in decreased expression of and results in decreased activity of SOD1 protein] (PMID 36220500)
- [Lead co-treated with Aluminum co-treated with Mercury co-treated with Manganese] results in increased expression of TNF protein (PMID 36220500)
- Selenium inhibits the reaction [[Lead co-treated with Aluminum co-treated with Mercury co-treated with Manganese] results in increased expression of TNF protein] (PMID 36220500)
- [Zinc co-treated with Selenium] inhibits the reaction [[Lead co-treated with Aluminum co-treated with Mercury co-treated with Manganese] results in increased expression of TNF protein] (PMID 36220500)
- Zinc inhibits the reaction [[Lead co-treated with Aluminum co-treated with Mercury co-treated with Manganese] results in increased expression of TNF protein] (PMID 36220500)

Effects on cell and tissue processes:
- [Lead co-treated with Aluminum co-treated with Mercury co-treated with Manganese] results in increased positive regulation of lymphocyte migration, in Liver (PMID 36220500)
- Selenium inhibits the reaction [[Lead co-treated with Aluminum co-treated with Mercury co-treated with Manganese] results in increased positive regulation of lymphocyte migration], in Liver (PMID 36220500)
- [Zinc co-treated with Selenium] inhibits the reaction [[Lead co-treated with Aluminum co-treated with Mercury co-treated with Manganese] results in increased positive regulation of lymphocyte migration], in Liver (PMID 36220500)
- Zinc inhibits the reaction [[Lead co-treated with Aluminum co-treated with Mercury co-treated with Manganese] results in increased positive regulation of lymphocyte migration], in Liver (PMID 36220500)
